RADX (Homo sapiens): relations recorded in Comparative Toxicogenomics Database
Pathway Commons computed the links between genes from records about chemicals. Many just mean that two genes share a chemical or a treatment in the cited papers.

RADX has its expression controlled by NOG [PMID 27188386].
RADX is affected by Arsenic [PMID 25304211]; Copper [PMID 20971185]; Lactic Acid [PMID 30851411]; N(alpha)-methyl-L-tryptophan [PMID 31054353]; S-(1,2-dichlorovinyl)-L-cysteine [PMID 35811015]; aflatoxin B1 [PMID 30157460]; aldehyde [PMID 25014914]; benzo[a]pyrene [PMID 27901495]; bisphenol F [PMID 31601247]; butanal [PMID 26079696]; calcitriol [PMID 16002434]; cyclosporin A [PMID 20106945, 25562108]; dorsomorphin [PMID 27188386]; fulvestrant [PMID 31601247]; lipopolysaccharide [PMID 35811015]; melphalan [PMID 22363485]; methotrexate [PMID 24449571]; methyl methanesulfonate [PMID 23649840]; methylmercury chloride [PMID 28001369]; ochratoxin A [PMID 30559759]; pentanal [PMID 26079696]; propanal [PMID 26079696]; quercetin [PMID 21632981]; quinolin-8-ol [PMID 21632981]; ribonucleotide.
RADX is affected by rotenone [PMID 29955902]; sunitinib [PMID 31533062]; temozolomide [PMID 31758290]; trichostatin A [PMID 24935251, 26272509, 27188386]; valproic acid [PMID 23179753, 24383497, 24935251, 25979313, 26272509, 27188386 and 3 more]; vorinostat [PMID 27188386]; zoledronic acid [PMID 24714768].